Acetyl-CoA biosynthesis in Streptococcus equi subsp. equi (strain 4047)

Class: Metabolic intermediate biosynthesis

Sub-pathway: acetyl-CoA from acetate
Step 1 of 2: Acetate kinase, gene ackA (SEQ_0118), UniProt C0M6X6, EC 2.7.2.1
  acetate + ATP = acetyl phosphate + ADP [RHEA:11352]
  Cofactors: Mg(2+), Mn(2+)
  Location: Cytoplasm
  Evidence for the pathway: by sequence model
